Generalized schematic representation of the BMP signaling pathway
Inherited human diseases of heterotopic bone formation. Eileen M. Shore, et al. Nat Rev Rheumatol. ;6(9):518-527. PMC3551620, F2

Generalized schematic representation of the BMP signaling pathway. Type I and type II BMP receptors span the cell membrane and bind extracellular BMP ligand. Ligand binding to BMP heterotetrameric receptor complexes activates signaling through type II-receptor-mediated phosphorylation of the type I receptor on the GS domain. Type I receptor phosphorylation is accompanied by decreased binding to the GS domain of proteins that prevent receptor signaling in the absence of ligand binding. Activated type I receptors phosphorylate cytoplasmic signal transduction proteins such as R-SMADs and MAPKs (including JNK, ERK and p38), which, in turn, directly or indirectly regulate the transcription of target genes in the nucleus. Abbreviations: BMP, bone morphogenetic protein; BMPR, bone morphogenetic protein receptor; Co-SMAD, common-mediator SMAD; ERK, extracellular signal-regulated kinase; GS domain, glycine–serine domain; JNK, c-Jun N-terminal kinase; MAPK, mitogen-activated protein kinase; R-SMAD, receptor-regulated SMAD.

Possible Homo sapiens genes, matched automatically to the figure's text: AIMP2, BMP1, BMP2, BMP3, BMP4, BMP5, BMP6, BMP7, BMP8A, BMP8B, BMP10, BMP15, GDF1, GDF2, GDF3, GDF5, GDF6, GDF7, GNAS, GNAL, EPHB2, MAPK1, MAPK3, MAPK8, MAPK9, MAPK10, CRK, MAPK14, GRAP2, AHSA1, POLDIP2, MAPK11, MAPK12, MAPK13
